Organism: Homo sapiens

Regulation collected from pathway and interaction resources:
LCK (Tyrosine-protein kinase Lck) acts on [this gene product] [HINT, HPRD, IntAct, REACH, Sparser; PMID 16461343, 21719704, 19167335, 33717184]
PRKCA (Protein kinase C alpha type) acts on [this gene product] [PhosphoSite, REACH, Sparser; PMID 32184287, 33717184]
CSK (Tyrosine-protein kinase CSK) acts on [this gene product] [HPRD, PhosphoPoint; PMID 9582365]
PRKCD (Protein kinase C delta type) inhibits [this gene product] [DIP, HPRD, HPRD-phos, Kinexus, PhosphoSite, SIGNOR, iPTMnet; PMID 18056643]
FOXP3 (Forkhead box protein P3) induces transcription of [this gene product] [HTRIdb, IntAct; PMID 25567984, 20554955]
AR (Androgen receptor) regulates transcription of [this gene product] [HTRIdb; PMID 20610535]
HIF1A (Hypoxia-inducible factor 1-alpha) regulates transcription of [this gene product] [HTRIdb; PMID 19828020]
hsa-miR-181a-5p targets the mRNA of [this gene product] [miRTarBase; PMID 17382377]
Phosphorylation at Ser35 by PRKCD [HPRD, KEA, PhosphoSite, SIGNOR; PMID 18056643]
Phosphorylation at Ser751 by PRKCA [PhosphoSite, REACH, Sparser; PMID 32184287, 33717184]
Binding partners, no direction known: EGFR [HINT, IntAct, Lit-BM-17; PMID 24658140, 25402006, 31980649]; GRB2 [HPRD, Lit-BM-17; PMID 11882361]; PSTPIP1 [HINT, IntAct; PMID 25040622, 35152348]; [this gene product] [BioGRID, DIP, HINT, Lit-BM-17; PMID 10068674, 18056643, 21719704, 23713581]; SKAP2 [HINT, IntAct, Lit-BM-17; PMID 21719704]

Intercellular roles and location: intracellular, receptor
NetPath pathways: T Cell Receptor (TCR)

Target: PTPN22
Identifier: Q9Y2R2
Protein name: Tyrosine-protein phosphatase non-receptor type 22